Reaction: D-Galactose + Keratan sulfate I, degradation product 21 = Keratan sulfate I, degradation product 20 + H2O
Not balanced or not checked.
Compounds:
- D-Galactose (MNXM1364488; biggM:gal), C6H12O6, charge 0, SMILES OC[C@H]1O[C@H](O)[C@H](O)[C@@H](O)[C@H]1O
- Keratan sulfate I, degradation product 21 (MNXM8792; biggM:ksi_deg21)
- Keratan sulfate I, degradation product 20 (MNXM8791; biggM:ksi_deg20)
- H2O (WATER; mnx:WATER), H2O, charge 0, SMILES [H]O[H]

The same reaction in each source database:
- BiGG: D-Galactose + Keratan sulfate I, degradation product 21 = H2O H2O + Keratan sulfate I, degradation product 20

Names: Beta-galactosidase, lysosomal

Source identifiers: BiGG GALASE8ly
MetaNetX MNXR99951
